Reactions recorded in ECMDB (Escherichia coli K-12 MG1655)

D-Phenylalanine + Water + Acceptor <=> Phenylpyruvic acid + Ammonia + Reduced acceptor (R01374)
Glyceric acid + NAD <=> Hydroxypyruvic acid + NADH + Hydrogen ion (R01388)
Glyceric acid + NADP <=> Hydroxypyruvic acid + NADPH + Hydrogen ion (R01392)
Adenosine triphosphate + Carbamic acid <=> ADP + Carbamoylphosphate (R01395)
Carbamoylphosphate + L-Aspartic acid <=> Phosphate + Ureidosuccinic acid (R01397)
Carbamoylphosphate + Ornithine <=> Phosphate + Citrulline (R01398)
5'-Methylthioadenosine + Water <=> Adenine + 5-Methylthioribose (R01401)
Adenosine triphosphate + Long-chain fatty acid + Acyl-carrier protein <=> Adenosine monophosphate + Pyrophosphate + Acyl-[acyl-carrier protein] (R01406)
5-Methylcytosine + Water <=> Thymine + Ammonia (R01411)
Benzoyl phosphate + Water <=> Benzoic acid + Phosphate (R01421)
Tartronate semialdehyde + Hydrogen ion + NADH <=> Glyceric acid + NAD (R01745; PMID 21988831)
D-Xylose + 1,4-beta-D-Xylan <=> 1,4-beta-D-Xylan + Water (R01433)
Lactaldehyde + NAD + Water <=> L-Lactic acid + NADH + Hydrogen ion (R01446)
Glycerylphosphorylethanolamine + Water <=> Ethanolamine + Glycerol 3-phosphate (R01470)
Water + beta-D-Glucuronoside <=> D-Glucuronic acid + Alcohol (R01478)
Adenosine triphosphate + Cob(I)alamin <=> Triphosphate + Adenosylcobalamin (R01492)
(2S,3S)-2,3-Dihydro-2,3-dihydroxybenzoate + NAD <=> 2-Pyrocatechuic acid + NADH + Hydrogen ion (R01505)
Adenosine triphosphate + Carbon dioxide + Ammonium <=> ADP + Carbamoylphosphate + 2 Hydrogen ion (PMID 21988831)
Adenosine triphosphate + 3-Phospho-D-glycerate <=> ADP + Glyceric acid 1,3-biphosphate + 3-phospho-D-glyceroyl phosphate (R01512)
3-Phospho-D-glycerate + NAD <=> Phosphohydroxypyruvic acid + NADH + Hydrogen ion (R01513)
Adenosine triphosphate + Glyceric acid <=> ADP + 3-Phospho-D-glycerate (R01514)
Glyceric acid 1,3-biphosphate + Water <=> 3-Phospho-D-glycerate + Phosphate (R01515)
2-Phospho-D-glyceric acid <=> 3-Phospho-D-glycerate (R01518)
Adenosine triphosphate + D-Ribulose 5-phosphate <=> ADP + D-Ribulose 1,5-bisphosphate (R01523; PMID 22102590)
Adenosine triphosphate + D-Ribulose <=> ADP + D-Ribulose 5-phosphate (R01526)
6-Phosphogluconic acid + NADP <=> D-Ribulose 5-phosphate + Carbon dioxide + NADPH + Hydrogen ion (R01528)
D-Ribulose 5-phosphate <=> Xylulose 5-phosphate (R01529)
Adenosine triphosphate + 2-Keto-3-deoxy-D-gluconic acid <=> ADP + 2-Keto-3-deoxy-6-phosphogluconic acid (R01541)
2-Keto-3-deoxy-D-gluconic acid + NAD <=> (4S)-4,6-Dihydroxy-2,5-dioxohexanoate + NADH + Hydrogen ion (R01542; PMID 22102590)
dATP + Cytidine <=> dADP + Cytidine monophosphate (R01548)
dATP + Uridine <=> dADP + Uridine 5'-monophosphate (R01549)
Adenosine + Water <=> Inosine + Ammonia (R01560)
Adenosine + Phosphate <=> Adenine + alpha-D-Ribose 1-phosphate (R01561)
Adenosine triphosphate + Thymidine <=> ADP + 5-Thymidylic acid (R01567)
5-Thymidylic acid + Water <=> Thymidine + Phosphate (R01569)
D-Glutamine + Water <=> D-Glutamic acid + Ammonia (R01579)
Adenosine triphosphate + b-D-Glucose <=> ADP + beta-D-Glucose 6-phosphate (R01600)
Acyl-carrier protein + Water <=> Pantetheine 4'-phosphate + Apo-[acyl-carrier-protein] (R01623)
Acetyl-CoA + Acyl-carrier protein <=> Coenzyme A + Acetyl-[acyl-carrier protein] (R01624)
Coenzyme A + Apo-[acyl-carrier-protein] <=> Adenosine 3',5'-diphosphate + Acyl-carrier protein (R01625)
Malonyl-CoA + Acyl-carrier protein <=> Coenzyme A + Malonyl-[acyl-carrier protein] (R01626)
Adenosine triphosphate + D-Xylulose <=> ADP + Xylulose 5-phosphate (R01639)
Sedoheptulose 7-phosphate + D-Glyceraldehyde 3-phosphate + D-Sedoheptulose 7-phosphate <=> D-Ribose-5-phosphate + Xylulose 5-phosphate (R01641; PMID 22102590)
Dimethylallylpyrophosphate + Isopentenyl pyrophosphate <=> Pyrophosphate + Geranyl-PP (R01658)
dCMP + Water <=> Deoxycytidine + Phosphate (R01664)
Guanine + Water <=> Xanthine + Ammonia (R01676)
Guanosine + Water <=> Guanine + Ribose (R01677)
alpha-Lactose + Water <=> alpha-D-Glucose + D-Galactose (R01678)
Cysteic acid <=> Taurine + Carbon dioxide (R01682)
(5-L-Glutamyl)-peptide + Taurine <=> Peptide + 5-L-Glutamyl-taurine (R01687)
Dihydrolipoamide + NAD <=> Lipoamide + NADH + Hydrogen ion (R01698)
Pyruvic acid + Enzyme N6-(lipoyl)lysine <=> [Dihydrolipoyllysine-residue acetyltransferase] S-acetyldihydrolipoyllysine + Carbon dioxide (R01699)
Pyridoxamine + Water + Oxygen <=> Pyridoxal + Ammonia + Hydrogen peroxide (R01710)
Pyridoxine + Oxygen <=> Pyridoxal + Hydrogen peroxide (R01711)
Nicotinamide ribotide + Pyrophosphate + Adenosine triphosphate + Water <=> Nicotinic acid + Phosphoribosyl pyrophosphate + ADP + Phosphate (R01724)
Prephenate + NAD <=> 4-Hydroxyphenylpyruvic acid + Carbon dioxide + NADH + Hydrogen ion (R01728)
Oxalacetic acid + L-Arogenate <=> L-Aspartic acid + Prephenate (R01731)
S-Lactoylglutathione + Water <=> Glutathione + D-Lactic acid (R01736)
Adenosine triphosphate + Gluconic acid <=> ADP + 6-Phosphogluconic acid (R01737)
Gluconic acid + NADP <=> 2-Keto-D-gluconic acid + NADPH + Hydrogen ion + 2-Dehydro-D-gluconate (R01739)